hsa-miR-1262
Mus musculus, miRTarBase

Content: experimentally tested microRNA to target interactions; genes are those of the organism named

Weak evidence from HITS-CLIP聽, PMID 24038734 (2):
Ing5, Vma22
